A KEGG ortholog group

Reactions catalysed:
Tryparedoxin + ROOH <=> Tryparedoxin disulfide + H2O + ROH (R08360)
Trypanothione + ROOH <=> Trypanothione disulfide + H2O + ROH (R08362)

Pathways:
Glutathione metabolism (map00480)
Metabolic pathways (map01100)

This ortholog is cytosolic tryparedoxin peroxidase, trypanosomatid typical 2-Cys peroxiredoxin.
KEGG ortholog K11185
Symbol: TRYP
EC: 1.11.1.-

Cross-references:
GO: 0051920

References:
Krauth-Siegel RL et al. The parasite-specific trypanothione metabolism of trypanosoma and leishmania. Biol Chem 384:539-49 (2003) doi:10.1515/BC.2003.062
